Phthiodiolones (cpd36073) in ModelSEED biochemistry

formula C26H50O3R2, charge 0; SMILES *CCCCCCCCCCCCCCC[C@@H](O)C[C@H](O)CCCC[C@H](C)C(=O)C*

Synonyms: a phthiodiolone

MetaCyc Phthiodiolones

Formed in:
- NADP + Phthiotriols <=> NADPH + H+ + Phthiodiolones (rxn46720)
Consumed in:
- NADP + Phthiodiolones <=> NADPH + H+ + Phthiodiolenones (rxn45022)
- Phthiodiolones + 2 Tetramethylated-mycocerosyl-MAS <=> 2 ACP + CPD-18651 (rxn45683)